phylloquinone(out) = phylloquinone(in)
Rhea reaction RHEA:71511

Left side:
- phylloquinone (outside): CHEBI:18067; formula C31H46O2, charge 0; SMILES CC1=C(C/C=C(\C)CCC[C@H](C)CCC[C@H](C)CCCC(C)C)C(=O)c2ccccc2C1=O
Right side:
- phylloquinone (inside): CHEBI:18067; formula C31H46O2, charge 0; SMILES CC1=C(C/C=C(\C)CCC[C@H](C)CCC[C@H](C)CCCC(C)C)C(=O)c2ccccc2C1=O
Reaction SMILES (left to right): CC1=C(C/C=C(\C)CCC[C@H](C)CCC[C@H](C)CCCC(C)C)C(=O)C2=C(/C=C\C=C/2)C1=O>>CC1=C(C/C=C(\C)CCC[C@H](C)CCC[C@H](C)CCCC(C)C)C(=O)C2=C(/C=C\C=C/2)C1=O
Status: approved, transport across a membrane, chemically balanced.

Literature: PMID:25696002
